MNXR183352: cyclo(L-tyrosyl-L-tyrosyl),NADPH:oxygen oxidoreductase (diarylbridge-forming)

Reaction: cyclo(L-tyrosyl-L-tyrosyl) (MNXM104162) + H(+) (MNXM1) + O2 (MNXM735438) + NADPH (MNXM738702) = mycoclysin (MNXM106798) + NADP(+) (MNXM5) + 2 H2O (WATER)
Mass and charge balanced.
EC numbers: 1.14.21.9 (Transferred entry: 1.14.19.70)

The same reaction in each source database:
- ModelSEED rxn40155 (cyclo(L-tyrosyl-L-tyrosyl),NADPH:oxygen oxidoreductase (diarylbridge-forming)): NADPH + O2 + H+ + Cyclo(L-tyrosyl-L-tyrosyl) = 2 H2O + NADP + Mycocyclosin
